Subunit: PABPN1
Organism: Homo sapiens

Complexes listed under this subunit:
- PABPN1 x4 [PDB; PDB:3b4m]